Mmp15 (MGI:MGI:109320)
GO-CAM causal activity model. Organism: Mus musculus.

Annotated activities:
- Mmp15 has metalloendopeptidase activity [PMID 9048885]